Pathway figure: Signaling pathways that relate disturbed polycystin-mediated Ca2+signaling to cell proliferation
Paper: Polycystins and cellular Ca2+ signaling. D. Mekahli, et al. Cell Mol Life Sci. 2013 Aug;70(15):2697-2712. PMC3708286, F2
Possible Homo sapiens genes, matched automatically to the figure's text: SRC, TSC2, TSC1

Caption: Signaling pathways that relate disturbed polycystin-mediated Ca2+signaling to cell proliferation. Defects in polycystin functions generally lead to a decrease in the cytosolic Ca2+ concentration ([Ca2+]i). This results in an increase in cAMP concentration, probably via changes in Ca2+-dependent phosphodiesterase or Ca2+-dependent adenylate-cyclase activity (not shown). The Ca2+-cAMP link is represented by the box. In the presence of low [Ca2+]i, cAMP becomes pro-proliferative via activation of the Src/Ras/B-Raf/MEK/ERK pathway. Ca2+ restriction causes decreased PI3-K/AKT signaling, which relieves the inhibition of B-Raf. Activation of growth-factor receptors with tyrosine-kinase activity (GFR) also contributes to the stimulation of MAPK/ERK signaling and cell proliferation. Polycystin-1 dysfunction thus upregulates the MAPK/ERK pathway, which results in inactivation of the tuberin complex and increased mTORC1. Cytoplasmic Ca2+ also regulates the mTOR pathway via CaMKKß and AMPK (the question mark indicates that the occurrence of this mechanism was not yet explored in cystic cells). The deregulated Ca2+signaling switches on canonical Wnt signaling, which activates mTOR via inhibiting GSK3 phosphorylation of tuberin. Another link to cell proliferation may depend on the activation of Ca2+ oscillations and subsequent effects on gene transcription and cyclins via Ca2+-dependent NFAT or via protein kinase Cα (PKCα) signaling. Boxed areas indicate mechanisms not shown in detail. Dotted arrows indicate still-unresolved mechanisms. GFR growth-factor receptor
